MNXR132213: tryptase

Reaction: D-Phe-Pip-Arg (MNXM167572) + 4-nitroaniline (MNXM2087) = D-Phe-Pip-Arg-p-nitroanilide (MNXM167573) + H2O (WATER)
Not balanced or not checked.
EC numbers: 3.4.21; 3.4.21.59 (tryptase)

The same reaction in each source database:
- SABIO-RK 13659: H2O + D-Phe-Pip-Arg-p-nitroanilide = 4-Nitroaniline + D-Phe-Pip-Arg
